Protein assembly in Homo sapiens
Subsystem of Human-GEM, a genome-scale metabolic model of Homo sapiens. It holds 24 reactions and 13 genes.

1. albumin (glycyl-tRNA(gly))
   1827 ATP + 13 glycyl-tRNA(gly) + 1828 H2O + 63 L-alanyl-tRNA(ala) + 27 L-arginyl-tRNA(arg) + 17 L-asparaginyl-tRNA(asn) + 36 L-aspartyl-tRNA(asp) + 35 L-cysteinyl-tRNA(cys) + 20 L-glutaminyl-tRNA(gln) + 62 L-glutamyl-tRNA(glu) + 16 L-histidyl-tRNA(his) + 9 L-isoleucyl-tRNA(ile) + 64 L-leucyl-tRNA(leu) + 60 L-lysyl-tRNA(lys) + 7 L-methionyl-tRNA(met) + 35 L-phenylalanyl-tRNA(phe) + 24 L-prolyl-tRNA(pro) + 28 L-seryl-tRNA(ser) + 29 L-threonyl-tRNA(thr) + 2 L-tryptophanyl-tRNA(trp) + 19 L-tyrosyl-tRNA(tyr) + 43 L-valyl-tRNA(val) -> 1827 ADP + albumin + 2425 H+ + 1827 Pi + 63 tRNA(ala) + 27 tRNA(arg) + 17 tRNA(asn) + 36 tRNA(asp) + 35 tRNA(cys) + 20 tRNA(gln) + 62 tRNA(glu) + 13 tRNA(gly) + 16 tRNA(his) + 9 tRNA(ile) + 64 tRNA(leu) + 60 tRNA(lys) + 7 tRNA(met) + 35 tRNA(phe) + 24 tRNA(pro) + 28 tRNA(ser) + 29 tRNA(thr) + 2 tRNA(trp) + 19 tRNA(tyr) + 43 tRNA(val)  (cytosol)
   Genes: ALB

2. synthesis of antichymotrypsin
   1269 ATP + 16 glycyl-tRNA(gly) + 1270 H2O + 34 L-alanyl-tRNA(ala) + 16 L-arginyl-tRNA(arg) + 19 L-asparaginyl-tRNA(asn) + 25 L-aspartyl-tRNA(asp) + 3 L-cysteinyl-tRNA(cys) + 17 L-glutaminyl-tRNA(gln) + 29 L-glutamyl-tRNA(glu) + 9 L-histidyl-tRNA(his) + 20 L-isoleucyl-tRNA(ile) + 59 L-leucyl-tRNA(leu) + 26 L-lysyl-tRNA(lys) + 14 L-methionyl-tRNA(met) + 25 L-phenylalanyl-tRNA(phe) + 16 L-prolyl-tRNA(pro) + 30 L-seryl-tRNA(ser) + 29 L-threonyl-tRNA(thr) + 3 L-tryptophanyl-tRNA(trp) + 9 L-tyrosyl-tRNA(tyr) + 24 L-valyl-tRNA(val) -> 1269 ADP + antichymotrypsin + 1680 H+ + 1269 Pi + 34 tRNA(ala) + 16 tRNA(arg) + 19 tRNA(asn) + 25 tRNA(asp) + 3 tRNA(cys) + 17 tRNA(gln) + 29 tRNA(glu) + 16 tRNA(gly) + 9 tRNA(his) + 20 tRNA(ile) + 59 tRNA(leu) + 26 tRNA(lys) + 14 tRNA(met) + 25 tRNA(phe) + 16 tRNA(pro) + 30 tRNA(ser) + 29 tRNA(thr) + 3 tRNA(trp) + 9 tRNA(tyr) + 24 tRNA(val)  (cytosol)
   Genes: SERPINA3

3. synthesis of antitrypsin
   1254 ATP + 24 glycyl-tRNA(gly) + 1255 H2O + 26 L-alanyl-tRNA(ala) + 7 L-arginyl-tRNA(arg) + 19 L-asparaginyl-tRNA(asn) + 24 L-aspartyl-tRNA(asp) + 3 L-cysteinyl-tRNA(cys) + 18 L-glutaminyl-tRNA(gln) + 32 L-glutamyl-tRNA(glu) + 13 L-histidyl-tRNA(his) + 20 L-isoleucyl-tRNA(ile) + 51 L-leucyl-tRNA(leu) + 34 L-lysyl-tRNA(lys) + 10 L-methionyl-tRNA(met) + 27 L-phenylalanyl-tRNA(phe) + 19 L-prolyl-tRNA(pro) + 25 L-seryl-tRNA(ser) + 30 L-threonyl-tRNA(thr) + 3 L-tryptophanyl-tRNA(trp) + 6 L-tyrosyl-tRNA(tyr) + 27 L-valyl-tRNA(val) -> 1254 ADP + antitrypsin + 1657 H+ + 1254 Pi + 26 tRNA(ala) + 7 tRNA(arg) + 19 tRNA(asn) + 24 tRNA(asp) + 3 tRNA(cys) + 18 tRNA(gln) + 32 tRNA(glu) + 24 tRNA(gly) + 13 tRNA(his) + 20 tRNA(ile) + 51 tRNA(leu) + 34 tRNA(lys) + 10 tRNA(met) + 27 tRNA(phe) + 19 tRNA(pro) + 25 tRNA(ser) + 30 tRNA(thr) + 3 tRNA(trp) + 6 tRNA(tyr) + 27 tRNA(val)  (cytosol)
   Genes: SERPINA1

4. apolipoprotein B (glycyl-tRNA(gly))
   13683 ATP + 207 glycyl-tRNA(gly) + 13684 H2O + 275 L-alanyl-tRNA(ala) + 150 L-arginyl-tRNA(arg) + 247 L-asparaginyl-tRNA(asn) + 233 L-aspartyl-tRNA(asp) + 25 L-cysteinyl-tRNA(cys) + 230 L-glutaminyl-tRNA(gln) + 298 L-glutamyl-tRNA(glu) + 115 L-histidyl-tRNA(his) + 285 L-isoleucyl-tRNA(ile) + 533 L-leucyl-tRNA(leu) + 357 L-lysyl-tRNA(lys) + 79 L-methionyl-tRNA(met) + 224 L-phenylalanyl-tRNA(phe) + 171 L-prolyl-tRNA(pro) + 392 L-seryl-tRNA(ser) + 300 L-threonyl-tRNA(thr) + 37 L-tryptophanyl-tRNA(trp) + 151 L-tyrosyl-tRNA(tyr) + 252 L-valyl-tRNA(val) -> 13683 ADP + apoB100 + 18220 H+ + 13683 Pi + 275 tRNA(ala) + 150 tRNA(arg) + 247 tRNA(asn) + 233 tRNA(asp) + 25 tRNA(cys) + 230 tRNA(gln) + 298 tRNA(glu) + 207 tRNA(gly) + 115 tRNA(his) + 285 tRNA(ile) + 533 tRNA(leu) + 357 tRNA(lys) + 79 tRNA(met) + 224 tRNA(phe) + 171 tRNA(pro) + 392 tRNA(ser) + 300 tRNA(thr) + 37 tRNA(trp) + 151 tRNA(tyr) + 252 tRNA(val)  (cytosol)
   Genes: APOB

5. synthesis of apo-[ACP]
   372 ATP + 6 glycyl-tRNA(gly) + 373 H2O + 11 L-alanyl-tRNA(ala) + 9 L-arginyl-tRNA(arg) + L-asparaginyl-tRNA(asn) + 8 L-aspartyl-tRNA(asp) + 2 L-cysteinyl-tRNA(cys) + 7 L-glutaminyl-tRNA(gln) + 5 L-glutamyl-tRNA(glu) + L-histidyl-tRNA(his) + 4 L-isoleucyl-tRNA(ile) + 20 L-leucyl-tRNA(leu) + 4 L-lysyl-tRNA(lys) + 5 L-methionyl-tRNA(met) + 3 L-phenylalanyl-tRNA(phe) + 9 L-prolyl-tRNA(pro) + 8 L-seryl-tRNA(ser) + 6 L-threonyl-tRNA(thr) + 4 L-tyrosyl-tRNA(tyr) + 11 L-valyl-tRNA(val) -> 372 ADP + apo-[ACP] + 496 H+ + 372 Pi + 11 tRNA(ala) + 9 tRNA(arg) + tRNA(asn) + 8 tRNA(asp) + 2 tRNA(cys) + 7 tRNA(gln) + 5 tRNA(glu) + 6 tRNA(gly) + tRNA(his) + 4 tRNA(ile) + 20 tRNA(leu) + 4 tRNA(lys) + 5 tRNA(met) + 3 tRNA(phe) + 9 tRNA(pro) + 8 tRNA(ser) + 6 tRNA(thr) + 4 tRNA(tyr) + 11 tRNA(val)  (cytosol)

6. synthesis of mitoApo-[ACP]
   261 ATP + 3 glycyl-tRNA(gly) + 262 H2O + 3 L-alanyl-tRNA(ala) + L-arginyl-tRNA(arg) + L-asparaginyl-tRNA(asn) + 13 L-aspartyl-tRNA(asp) + L-cysteinyl-tRNA(cys) + 3 L-glutaminyl-tRNA(gln) + 9 L-glutamyl-tRNA(glu) + L-histidyl-tRNA(his) + 8 L-isoleucyl-tRNA(ile) + 10 L-leucyl-tRNA(leu) + 7 L-lysyl-tRNA(lys) + 5 L-methionyl-tRNA(met) + 3 L-phenylalanyl-tRNA(phe) + 5 L-prolyl-tRNA(pro) + 3 L-seryl-tRNA(ser) + L-threonyl-tRNA(thr) + 4 L-tyrosyl-tRNA(tyr) + 6 L-valyl-tRNA(val) -> 261 ADP + 334 H+ + mitoApo-[ACP] + 261 Pi + 3 tRNA(ala) + tRNA(arg) + tRNA(asn) + 13 tRNA(asp) + tRNA(cys) + 3 tRNA(gln) + 9 tRNA(glu) + 3 tRNA(gly) + tRNA(his) + 8 tRNA(ile) + 10 tRNA(leu) + 7 tRNA(lys) + 5 tRNA(met) + 3 tRNA(phe) + 5 tRNA(pro) + 3 tRNA(ser) + tRNA(thr) + 4 tRNA(tyr) + 6 tRNA(val)  (cytosol)

7. apolipoprotein C1 (glycyl-tRNA(gly))
   249 ATP + 3 glycyl-tRNA(gly) + 250 H2O + 5 L-alanyl-tRNA(ala) + 4 L-arginyl-tRNA(arg) + L-asparaginyl-tRNA(asn) + 4 L-aspartyl-tRNA(asp) + 3 L-glutaminyl-tRNA(gln) + 8 L-glutamyl-tRNA(glu) + 4 L-isoleucyl-tRNA(ile) + 12 L-leucyl-tRNA(leu) + 9 L-lysyl-tRNA(lys) + 2 L-methionyl-tRNA(met) + 4 L-phenylalanyl-tRNA(phe) + 4 L-prolyl-tRNA(pro) + 9 L-seryl-tRNA(ser) + 3 L-threonyl-tRNA(thr) + L-tryptophanyl-tRNA(trp) + 7 L-valyl-tRNA(val) -> 249 ADP + apoC1 + 333 H+ + 249 Pi + 5 tRNA(ala) + 4 tRNA(arg) + tRNA(asn) + 4 tRNA(asp) + 3 tRNA(gln) + 8 tRNA(glu) + 3 tRNA(gly) + 4 tRNA(ile) + 12 tRNA(leu) + 9 tRNA(lys) + 2 tRNA(met) + 4 tRNA(phe) + 4 tRNA(pro) + 9 tRNA(ser) + 3 tRNA(thr) + tRNA(trp) + 7 tRNA(val)  (cytosol)
   Genes: APOC1

8. apolipoprotein C2 (glycyl-tRNA(gly))
   303 ATP + 5 glycyl-tRNA(gly) + 304 H2O + 7 L-alanyl-tRNA(ala) + 2 L-arginyl-tRNA(arg) + L-asparaginyl-tRNA(asn) + 4 L-aspartyl-tRNA(asp) + 8 L-glutaminyl-tRNA(gln) + 8 L-glutamyl-tRNA(glu) + L-isoleucyl-tRNA(ile) + 15 L-leucyl-tRNA(leu) + 6 L-lysyl-tRNA(lys) + 3 L-methionyl-tRNA(met) + 4 L-phenylalanyl-tRNA(phe) + 5 L-prolyl-tRNA(pro) + 9 L-seryl-tRNA(ser) + 10 L-threonyl-tRNA(thr) + L-tryptophanyl-tRNA(trp) + 5 L-tyrosyl-tRNA(tyr) + 7 L-valyl-tRNA(val) -> 303 ADP + apoC2 + 400 H+ + 303 Pi + 7 tRNA(ala) + 2 tRNA(arg) + tRNA(asn) + 4 tRNA(asp) + 8 tRNA(gln) + 8 tRNA(glu) + 5 tRNA(gly) + tRNA(ile) + 15 tRNA(leu) + 6 tRNA(lys) + 3 tRNA(met) + 4 tRNA(phe) + 5 tRNA(pro) + 9 tRNA(ser) + 10 tRNA(thr) + tRNA(trp) + 5 tRNA(tyr) + 7 tRNA(val)  (cytosol)
   Genes: APOC2

9. apolipoprotein C3 (glycyl-tRNA(gly))
   297 ATP + 3 glycyl-tRNA(gly) + 298 H2O + 15 L-alanyl-tRNA(ala) + 4 L-arginyl-tRNA(arg) + 7 L-aspartyl-tRNA(asp) + 6 L-glutaminyl-tRNA(gln) + 5 L-glutamyl-tRNA(glu) + L-histidyl-tRNA(his) + 11 L-leucyl-tRNA(leu) + 6 L-lysyl-tRNA(lys) + 3 L-methionyl-tRNA(met) + 4 L-phenylalanyl-tRNA(phe) + 3 L-prolyl-tRNA(pro) + 12 L-seryl-tRNA(ser) + 5 L-threonyl-tRNA(thr) + 3 L-tryptophanyl-tRNA(trp) + 2 L-tyrosyl-tRNA(tyr) + 9 L-valyl-tRNA(val) -> 297 ADP + apoC3 + 394 H+ + 297 Pi + 15 tRNA(ala) + 4 tRNA(arg) + 7 tRNA(asp) + 6 tRNA(gln) + 5 tRNA(glu) + 3 tRNA(gly) + tRNA(his) + 11 tRNA(leu) + 6 tRNA(lys) + 3 tRNA(met) + 4 tRNA(phe) + 3 tRNA(pro) + 12 tRNA(ser) + 5 tRNA(thr) + 3 tRNA(trp) + 2 tRNA(tyr) + 9 tRNA(val)  (cytosol)
   Genes: APOC3

10. fibrinogen alpha chain (glycyl-tRNA(gly))
   8022 ATP + 262 glycyl-tRNA(gly) + 8023 H2O + 134 L-alanyl-tRNA(ala) + 134 L-arginyl-tRNA(arg) + 138 L-asparaginyl-tRNA(asn) + 176 L-aspartyl-tRNA(asp) + 48 L-cysteinyl-tRNA(cys) + 110 L-glutaminyl-tRNA(gln) + 186 L-glutamyl-tRNA(glu) + 62 L-histidyl-tRNA(his) + 104 L-isoleucyl-tRNA(ile) + 166 L-leucyl-tRNA(leu) + 154 L-lysyl-tRNA(lys) + 48 L-methionyl-tRNA(met) + 98 L-phenylalanyl-tRNA(phe) + 114 L-prolyl-tRNA(pro) + 278 L-seryl-tRNA(ser) + 182 L-threonyl-tRNA(thr) + 60 L-tryptophanyl-tRNA(trp) + 98 L-tyrosyl-tRNA(tyr) + 122 L-valyl-tRNA(val) -> 8022 ADP + fibrinogen + 10622 H+ + 8022 Pi + 134 tRNA(ala) + 134 tRNA(arg) + 138 tRNA(asn) + 176 tRNA(asp) + 48 tRNA(cys) + 110 tRNA(gln) + 186 tRNA(glu) + 262 tRNA(gly) + 62 tRNA(his) + 104 tRNA(ile) + 166 tRNA(leu) + 154 tRNA(lys) + 48 tRNA(met) + 98 tRNA(phe) + 114 tRNA(pro) + 278 tRNA(ser) + 182 tRNA(thr) + 60 tRNA(trp) + 98 tRNA(tyr) + 122 tRNA(val)  (cytosol)
   Genes: FGA

11. synthesis of haptoglobin
   1218 ATP + 31 glycyl-tRNA(gly) + 1219 H2O + 30 L-alanyl-tRNA(ala) + 9 L-arginyl-tRNA(arg) + 21 L-asparaginyl-tRNA(asn) + 25 L-aspartyl-tRNA(asp) + 12 L-cysteinyl-tRNA(cys) + 17 L-glutaminyl-tRNA(gln) + 25 L-glutamyl-tRNA(glu) + 13 L-histidyl-tRNA(his) + 18 L-isoleucyl-tRNA(ile) + 31 L-leucyl-tRNA(leu) + 35 L-lysyl-tRNA(lys) + 5 L-methionyl-tRNA(met) + 8 L-phenylalanyl-tRNA(phe) + 21 L-prolyl-tRNA(pro) + 18 L-seryl-tRNA(ser) + 22 L-threonyl-tRNA(thr) + 8 L-tryptophanyl-tRNA(trp) + 21 L-tyrosyl-tRNA(tyr) + 36 L-valyl-tRNA(val) -> 1218 ADP + 1618 H+ + haptoglobin + 1218 Pi + 30 tRNA(ala) + 9 tRNA(arg) + 21 tRNA(asn) + 25 tRNA(asp) + 12 tRNA(cys) + 17 tRNA(gln) + 25 tRNA(glu) + 31 tRNA(gly) + 13 tRNA(his) + 18 tRNA(ile) + 31 tRNA(leu) + 35 tRNA(lys) + 5 tRNA(met) + 8 tRNA(phe) + 21 tRNA(pro) + 18 tRNA(ser) + 22 tRNA(thr) + 8 tRNA(trp) + 21 tRNA(tyr) + 36 tRNA(val)  (cytosol)

12. synthesis of plasminogen
   2430 ATP + 62 glycyl-tRNA(gly) + 2431 H2O + 37 L-alanyl-tRNA(ala) + 42 L-arginyl-tRNA(arg) + 40 L-asparaginyl-tRNA(asn) + 36 L-aspartyl-tRNA(asp) + 48 L-cysteinyl-tRNA(cys) + 31 L-glutaminyl-tRNA(gln) + 56 L-glutamyl-tRNA(glu) + 24 L-histidyl-tRNA(his) + 22 L-isoleucyl-tRNA(ile) + 48 L-leucyl-tRNA(leu) + 49 L-lysyl-tRNA(lys) + 11 L-methionyl-tRNA(met) + 21 L-phenylalanyl-tRNA(phe) + 69 L-prolyl-tRNA(pro) + 56 L-seryl-tRNA(ser) + 61 L-threonyl-tRNA(thr) + 19 L-tryptophanyl-tRNA(trp) + 30 L-tyrosyl-tRNA(tyr) + 48 L-valyl-tRNA(val) -> 2430 ADP + 3239 H+ + 2430 Pi + plasminogen + 37 tRNA(ala) + 42 tRNA(arg) + 40 tRNA(asn) + 36 tRNA(asp) + 48 tRNA(cys) + 31 tRNA(gln) + 56 tRNA(glu) + 62 tRNA(gly) + 24 tRNA(his) + 22 tRNA(ile) + 48 tRNA(leu) + 49 tRNA(lys) + 11 tRNA(met) + 21 tRNA(phe) + 69 tRNA(pro) + 56 tRNA(ser) + 61 tRNA(thr) + 19 tRNA(trp) + 30 tRNA(tyr) + 48 tRNA(val)  (cytosol)
   Genes: PLG

13. synthesis of prothrombin
   1866 ATP + 49 glycyl-tRNA(gly) + 1867 H2O + 42 L-alanyl-tRNA(ala) + 44 L-arginyl-tRNA(arg) + 25 L-asparaginyl-tRNA(asn) + 35 L-aspartyl-tRNA(asp) + 26 L-cysteinyl-tRNA(cys) + 26 L-glutaminyl-tRNA(gln) + 51 L-glutamyl-tRNA(glu) + 13 L-histidyl-tRNA(his) + 22 L-isoleucyl-tRNA(ile) + 51 L-leucyl-tRNA(leu) + 29 L-lysyl-tRNA(lys) + 9 L-methionyl-tRNA(met) + 21 L-phenylalanyl-tRNA(phe) + 33 L-prolyl-tRNA(pro) + 38 L-seryl-tRNA(ser) + 36 L-threonyl-tRNA(thr) + 14 L-tryptophanyl-tRNA(trp) + 21 L-tyrosyl-tRNA(tyr) + 37 L-valyl-tRNA(val) -> 1866 ADP + 2475 H+ + 1866 Pi + prothrombin + 42 tRNA(ala) + 44 tRNA(arg) + 25 tRNA(asn) + 35 tRNA(asp) + 26 tRNA(cys) + 26 tRNA(gln) + 51 tRNA(glu) + 49 tRNA(gly) + 13 tRNA(his) + 22 tRNA(ile) + 51 tRNA(leu) + 29 tRNA(lys) + 9 tRNA(met) + 21 tRNA(phe) + 33 tRNA(pro) + 38 tRNA(ser) + 36 tRNA(thr) + 14 tRNA(trp) + 21 tRNA(tyr) + 37 tRNA(val)  (cytosol)
   Genes: F2

14. transferrin receptor (glycyl-tRNA(gly))
   2094 ATP + 52 glycyl-tRNA(gly) + 2095 H2O + 61 L-alanyl-tRNA(ala) + 27 L-arginyl-tRNA(arg) + 34 L-asparaginyl-tRNA(asn) + 45 L-aspartyl-tRNA(asp) + 40 L-cysteinyl-tRNA(cys) + 17 L-glutaminyl-tRNA(gln) + 42 L-glutamyl-tRNA(glu) + 19 L-histidyl-tRNA(his) + 15 L-isoleucyl-tRNA(ile) + 65 L-leucyl-tRNA(leu) + 58 L-lysyl-tRNA(lys) + 10 L-methionyl-tRNA(met) + 28 L-phenylalanyl-tRNA(phe) + 32 L-prolyl-tRNA(pro) + 41 L-seryl-tRNA(ser) + 30 L-threonyl-tRNA(thr) + 8 L-tryptophanyl-tRNA(trp) + 26 L-tyrosyl-tRNA(tyr) + 48 L-valyl-tRNA(val) -> [apotransferin] + 2094 ADP + 2790 H+ + 2094 Pi + 61 tRNA(ala) + 27 tRNA(arg) + 34 tRNA(asn) + 45 tRNA(asp) + 40 tRNA(cys) + 17 tRNA(gln) + 42 tRNA(glu) + 52 tRNA(gly) + 19 tRNA(his) + 15 tRNA(ile) + 65 tRNA(leu) + 58 tRNA(lys) + 10 tRNA(met) + 28 tRNA(phe) + 32 tRNA(pro) + 41 tRNA(ser) + 30 tRNA(thr) + 8 tRNA(trp) + 26 tRNA(tyr) + 48 tRNA(val)  (cytosol)
   Genes: TFRC

15. apolipoprotein E (glycyl-tRNA(gly))
   951 ATP + 18 glycyl-tRNA(gly) + 952 H2O + 39 L-alanyl-tRNA(ala) + 34 L-arginyl-tRNA(arg) + L-asparaginyl-tRNA(asn) + 11 L-aspartyl-tRNA(asp) + 2 L-cysteinyl-tRNA(cys) + 32 L-glutaminyl-tRNA(gln) + 40 L-glutamyl-tRNA(glu) + 2 L-histidyl-tRNA(his) + 2 L-isoleucyl-tRNA(ile) + 41 L-leucyl-tRNA(leu) + 13 L-lysyl-tRNA(lys) + 8 L-methionyl-tRNA(met) + 4 L-phenylalanyl-tRNA(phe) + 8 L-prolyl-tRNA(pro) + 14 L-seryl-tRNA(ser) + 12 L-threonyl-tRNA(thr) + 8 L-tryptophanyl-tRNA(trp) + 4 L-tyrosyl-tRNA(tyr) + 24 L-valyl-tRNA(val) -> 951 ADP + apoE + 1264 H+ + 951 Pi + 39 tRNA(ala) + 34 tRNA(arg) + tRNA(asn) + 11 tRNA(asp) + 2 tRNA(cys) + 32 tRNA(gln) + 40 tRNA(glu) + 18 tRNA(gly) + 2 tRNA(his) + 2 tRNA(ile) + 41 tRNA(leu) + 13 tRNA(lys) + 8 tRNA(met) + 4 tRNA(phe) + 8 tRNA(pro) + 14 tRNA(ser) + 12 tRNA(thr) + 8 tRNA(trp) + 4 tRNA(tyr) + 24 tRNA(val)  (cytosol)
   Genes: APOE

16. bone morphogenetic protein (glycyl-tRNA(gly)), EC 3.4.24.19
   801 ATP + 11 glycyl-tRNA(gly) + 802 H2O + 23 L-alanyl-tRNA(ala) + 17 L-arginyl-tRNA(arg) + 5 L-asparaginyl-tRNA(asn) + 16 L-aspartyl-tRNA(asp) + 19 L-glutaminyl-tRNA(gln) + 30 L-glutamyl-tRNA(glu) + 6 L-histidyl-tRNA(his) + 41 L-leucyl-tRNA(leu) + 22 L-lysyl-tRNA(lys) + 4 L-methionyl-tRNA(met) + 8 L-phenylalanyl-tRNA(phe) + 10 L-prolyl-tRNA(pro) + 16 L-seryl-tRNA(ser) + 12 L-threonyl-tRNA(thr) + 5 L-tryptophanyl-tRNA(trp) + 7 L-tyrosyl-tRNA(tyr) + 15 L-valyl-tRNA(val) -> 801 ADP + apoA1 + 1061 H+ + 801 Pi + 23 tRNA(ala) + 17 tRNA(arg) + 5 tRNA(asn) + 16 tRNA(asp) + 19 tRNA(gln) + 30 tRNA(glu) + 11 tRNA(gly) + 6 tRNA(his) + 41 tRNA(leu) + 22 tRNA(lys) + 4 tRNA(met) + 8 tRNA(phe) + 10 tRNA(pro) + 16 tRNA(ser) + 12 tRNA(thr) + 5 tRNA(trp) + 7 tRNA(tyr) + 15 tRNA(val)  (cytosol)
   Genes: BMP1

17. synthesis of thioredoxin
   315 ATP + 5 glycyl-tRNA(gly) + 316 H2O + 8 L-alanyl-tRNA(ala) + 3 L-asparaginyl-tRNA(asn) + 7 L-aspartyl-tRNA(asp) + 5 L-cysteinyl-tRNA(cys) + 5 L-glutaminyl-tRNA(gln) + 10 L-glutamyl-tRNA(glu) + L-histidyl-tRNA(his) + 4 L-isoleucyl-tRNA(ile) + 6 L-leucyl-tRNA(leu) + 12 L-lysyl-tRNA(lys) + 3 L-methionyl-tRNA(met) + 9 L-phenylalanyl-tRNA(phe) + 3 L-prolyl-tRNA(pro) + 7 L-seryl-tRNA(ser) + 4 L-threonyl-tRNA(thr) + L-tryptophanyl-tRNA(trp) + L-tyrosyl-tRNA(tyr) + 11 L-valyl-tRNA(val) -> 315 ADP + 415 H+ + 315 Pi + thioredoxin + 8 tRNA(ala) + 3 tRNA(asn) + 7 tRNA(asp) + 5 tRNA(cys) + 5 tRNA(gln) + 10 tRNA(glu) + 5 tRNA(gly) + tRNA(his) + 4 tRNA(ile) + 6 tRNA(leu) + 12 tRNA(lys) + 3 tRNA(met) + 9 tRNA(phe) + 3 tRNA(pro) + 7 tRNA(ser) + 4 tRNA(thr) + tRNA(trp) + tRNA(tyr) + 11 tRNA(val)  (cytosol)
   Evidence: PMID 14702039, 15164053, 16097034, 1874447, 1998498, 2176490, 2785919, 3170595

18. synthesis of mitothioredoxin
   498 ATP + 10 glycyl-tRNA(gly) + 499 H2O + 11 L-alanyl-tRNA(ala) + 9 L-arginyl-tRNA(arg) + 4 L-asparaginyl-tRNA(asn) + 12 L-aspartyl-tRNA(asp) + 3 L-cysteinyl-tRNA(cys) + 10 L-glutaminyl-tRNA(gln) + 6 L-glutamyl-tRNA(glu) + 3 L-histidyl-tRNA(his) + 9 L-isoleucyl-tRNA(ile) + 15 L-leucyl-tRNA(leu) + 11 L-lysyl-tRNA(lys) + 4 L-methionyl-tRNA(met) + 6 L-phenylalanyl-tRNA(phe) + 12 L-prolyl-tRNA(pro) + 8 L-seryl-tRNA(ser) + 12 L-threonyl-tRNA(thr) + 2 L-tryptophanyl-tRNA(trp) + 2 L-tyrosyl-tRNA(tyr) + 17 L-valyl-tRNA(val) -> 498 ADP + 666 H+ + mitothioredoxin + 498 Pi + 11 tRNA(ala) + 9 tRNA(arg) + 4 tRNA(asn) + 12 tRNA(asp) + 3 tRNA(cys) + 10 tRNA(gln) + 6 tRNA(glu) + 10 tRNA(gly) + 3 tRNA(his) + 9 tRNA(ile) + 15 tRNA(leu) + 11 tRNA(lys) + 4 tRNA(met) + 6 tRNA(phe) + 12 tRNA(pro) + 8 tRNA(ser) + 12 tRNA(thr) + 2 tRNA(trp) + 2 tRNA(tyr) + 17 tRNA(val)  (cytosol)
   Evidence: PMID 10591208, 12032145, 12080052, 15461802, 15489334, 16195549

19. synthesis of STAR
   855 ATP + 21 glycyl-tRNA(gly) + 856 H2O + 21 L-alanyl-tRNA(ala) + 20 L-arginyl-tRNA(arg) + 11 L-asparaginyl-tRNA(asn) + 10 L-aspartyl-tRNA(asp) + 5 L-cysteinyl-tRNA(cys) + 17 L-glutaminyl-tRNA(gln) + 22 L-glutamyl-tRNA(glu) + 6 L-histidyl-tRNA(his) + 10 L-isoleucyl-tRNA(ile) + 31 L-leucyl-tRNA(leu) + 19 L-lysyl-tRNA(lys) + 12 L-methionyl-tRNA(met) + 6 L-phenylalanyl-tRNA(phe) + 12 L-prolyl-tRNA(pro) + 20 L-seryl-tRNA(ser) + 12 L-threonyl-tRNA(thr) + 5 L-tryptophanyl-tRNA(trp) + 4 L-tyrosyl-tRNA(tyr) + 21 L-valyl-tRNA(val) -> 855 ADP + 1147 H+ + 855 Pi + STAR + 21 tRNA(ala) + 20 tRNA(arg) + 11 tRNA(asn) + 10 tRNA(asp) + 5 tRNA(cys) + 17 tRNA(gln) + 22 tRNA(glu) + 21 tRNA(gly) + 6 tRNA(his) + 10 tRNA(ile) + 31 tRNA(leu) + 19 tRNA(lys) + 12 tRNA(met) + 6 tRNA(phe) + 12 tRNA(pro) + 20 tRNA(ser) + 12 tRNA(thr) + 5 tRNA(trp) + 4 tRNA(tyr) + 21 tRNA(val)  (cytosol)

20. synthesis of GM2A
   579 ATP + 13 glycyl-tRNA(gly) + 580 H2O + 10 L-alanyl-tRNA(ala) + 4 L-arginyl-tRNA(arg) + 3 L-asparaginyl-tRNA(asn) + 9 L-aspartyl-tRNA(asp) + 8 L-cysteinyl-tRNA(cys) + 4 L-glutaminyl-tRNA(gln) + 11 L-glutamyl-tRNA(glu) + 3 L-histidyl-tRNA(his) + 12 L-isoleucyl-tRNA(ile) + 28 L-leucyl-tRNA(leu) + 11 L-lysyl-tRNA(lys) + 4 L-methionyl-tRNA(met) + 5 L-phenylalanyl-tRNA(phe) + 19 L-prolyl-tRNA(pro) + 20 L-seryl-tRNA(ser) + 10 L-threonyl-tRNA(thr) + 3 L-tryptophanyl-tRNA(trp) + 4 L-tyrosyl-tRNA(tyr) + 12 L-valyl-tRNA(val) -> 579 ADP + GM2A + 767 H+ + 579 Pi + 10 tRNA(ala) + 4 tRNA(arg) + 3 tRNA(asn) + 9 tRNA(asp) + 8 tRNA(cys) + 4 tRNA(gln) + 11 tRNA(glu) + 13 tRNA(gly) + 3 tRNA(his) + 12 tRNA(ile) + 28 tRNA(leu) + 11 tRNA(lys) + 4 tRNA(met) + 5 tRNA(phe) + 19 tRNA(pro) + 20 tRNA(ser) + 10 tRNA(thr) + 3 tRNA(trp) + 4 tRNA(tyr) + 12 tRNA(val)  (cytosol)

21. synthesis of apocytochrome-C
   975 ATP + 28 glycyl-tRNA(gly) + 976 H2O + 38 L-alanyl-tRNA(ala) + 23 L-arginyl-tRNA(arg) + 5 L-asparaginyl-tRNA(asn) + 14 L-aspartyl-tRNA(asp) + 6 L-cysteinyl-tRNA(cys) + 7 L-glutaminyl-tRNA(gln) + 15 L-glutamyl-tRNA(glu) + 10 L-histidyl-tRNA(his) + 6 L-isoleucyl-tRNA(ile) + 37 L-leucyl-tRNA(leu) + 14 L-lysyl-tRNA(lys) + 14 L-methionyl-tRNA(met) + 10 L-phenylalanyl-tRNA(phe) + 26 L-prolyl-tRNA(pro) + 25 L-seryl-tRNA(ser) + 10 L-threonyl-tRNA(thr) + 3 L-tryptophanyl-tRNA(trp) + 14 L-tyrosyl-tRNA(tyr) + 20 L-valyl-tRNA(val) -> 975 ADP + apocytochrome-C + 1308 H+ + 975 Pi + 38 tRNA(ala) + 23 tRNA(arg) + 5 tRNA(asn) + 14 tRNA(asp) + 6 tRNA(cys) + 7 tRNA(gln) + 15 tRNA(glu) + 28 tRNA(gly) + 10 tRNA(his) + 6 tRNA(ile) + 37 tRNA(leu) + 14 tRNA(lys) + 14 tRNA(met) + 10 tRNA(phe) + 26 tRNA(pro) + 25 tRNA(ser) + 10 tRNA(thr) + 3 tRNA(trp) + 14 tRNA(tyr) + 20 tRNA(val)  (cytosol)

22. synthesis of glycogenin
   1050 ATP + 18 glycyl-tRNA(gly) + 1051 H2O + 22 L-alanyl-tRNA(ala) + 12 L-arginyl-tRNA(arg) + 12 L-asparaginyl-tRNA(asn) + 26 L-aspartyl-tRNA(asp) + 6 L-cysteinyl-tRNA(cys) + 14 L-glutaminyl-tRNA(gln) + 15 L-glutamyl-tRNA(glu) + 9 L-histidyl-tRNA(his) + 12 L-isoleucyl-tRNA(ile) + 39 L-leucyl-tRNA(leu) + 18 L-lysyl-tRNA(lys) + 8 L-methionyl-tRNA(met) + 20 L-phenylalanyl-tRNA(phe) + 15 L-prolyl-tRNA(pro) + 31 L-seryl-tRNA(ser) + 25 L-threonyl-tRNA(thr) + 7 L-tryptophanyl-tRNA(trp) + 13 L-tyrosyl-tRNA(tyr) + 28 L-valyl-tRNA(val) -> 1050 ADP + glycogenin + 1389 H+ + 1050 Pi + 22 tRNA(ala) + 12 tRNA(arg) + 12 tRNA(asn) + 26 tRNA(asp) + 6 tRNA(cys) + 14 tRNA(gln) + 15 tRNA(glu) + 18 tRNA(gly) + 9 tRNA(his) + 12 tRNA(ile) + 39 tRNA(leu) + 18 tRNA(lys) + 8 tRNA(met) + 20 tRNA(phe) + 15 tRNA(pro) + 31 tRNA(ser) + 25 tRNA(thr) + 7 tRNA(trp) + 13 tRNA(tyr) + 28 tRNA(val)  (cytosol)
   Evidence: PMID 10395894, 10721716, 15489334, 8602861, 8661012

23. synthesis of LPL
   1425 ATP + 32 glycyl-tRNA(gly) + 1426 H2O + 34 L-alanyl-tRNA(ala) + 22 L-arginyl-tRNA(arg) + 20 L-asparaginyl-tRNA(asn) + 22 L-aspartyl-tRNA(asp) + 10 L-cysteinyl-tRNA(cys) + 13 L-glutaminyl-tRNA(gln) + 31 L-glutamyl-tRNA(glu) + 16 L-histidyl-tRNA(his) + 25 L-isoleucyl-tRNA(ile) + 38 L-leucyl-tRNA(leu) + 35 L-lysyl-tRNA(lys) + 7 L-methionyl-tRNA(met) + 21 L-phenylalanyl-tRNA(phe) + 20 L-prolyl-tRNA(pro) + 43 L-seryl-tRNA(ser) + 25 L-threonyl-tRNA(thr) + 9 L-tryptophanyl-tRNA(trp) + 17 L-tyrosyl-tRNA(tyr) + 35 L-valyl-tRNA(val) -> 1425 ADP + 1904 H+ + LPL + 1425 Pi + 34 tRNA(ala) + 22 tRNA(arg) + 20 tRNA(asn) + 22 tRNA(asp) + 10 tRNA(cys) + 13 tRNA(gln) + 31 tRNA(glu) + 32 tRNA(gly) + 16 tRNA(his) + 25 tRNA(ile) + 38 tRNA(leu) + 35 tRNA(lys) + 7 tRNA(met) + 21 tRNA(phe) + 20 tRNA(pro) + 43 tRNA(ser) + 25 tRNA(thr) + 9 tRNA(trp) + 17 tRNA(tyr) + 35 tRNA(val)  (cytosol)

24. PROTEIN_BS
   0.6 alanine + 0.377 arginine + 0.2881 asparagine + 0.359 aspartate + 0.145 cysteine + 0.386 glutamate + 0.322 glutamine + 0.538 glycine + 0.143 histidine + 0.324 isoleucine + 0.564 leucine + 0.57 lysine + 0.138 methionine + 0.219 phenylalanine + 0.313 proline + 0.43 serine + 0.386 threonine + 0.044 tryptophan + 0.182 tyrosine + 0.416 valine -> [protein]  (cytosol)

Genes: ALB, SERPINA3, SERPINA1, APOB, APOC1, APOC2, APOC3, FGA, PLG, F2, TFRC, APOE, BMP1